Subunit: CD38
Organism: Homo sapiens

Complexes listed under this subunit:
CD38 x2 [PDB; PDB:2o3s, PDB:2hct, PDB:2o3r, PDB:3dzg, PDB:3rom, PDB:2pgj, PDB:2pgl, PDB:4tmf]